Type: phenotype
Organism: Homo sapiens

Curated causal relations that act on it:
AR (Androgen receptor) up-regulates [this phenotype] (indirect).
  Evidence (PMID 15861399; Homo sapiens): AR homodimers recruit a panoply of factors including coactivators and mediator proteins whose enzymatic activities promote chromatin remodeling and transcriptional regulation of target genes leading to cell [this phenotype], survival, and proliferation

CAMTA1 (Calmodulin-binding transcription activator 1) up-regulates [this phenotype] (indirect).
  Evidence (PMID 21385898; Homo sapiens, SH-EP cell): Our findings define properties of CAMTA1 in growth suppression and neuronal [this phenotype] that support its assignment as a 1p36 tumor suppressor gene in neuroblastoma.

CCR1 (C-C chemokine receptor type 1) up-regulates [this phenotype] (indirect).
  Evidence (PMID 25230753; Homo sapiens): CCL3, an eosinophil precursor-produced chemokine that signals through CCR1, promotes terminal [this phenotype] of CCR1-positive eosinophil precursors in the absence of IL-5, highlighting an autocrine loop capable of sustaining eosinophil [this phenotype]

CEBPA (CCAAT/enhancer-binding protein alpha) up-regulates [this phenotype] (indirect).
  Evidence (PMID 16319681; Homo sapiens, myeloid progenitor cell): The transcription factor C/EBPalpha controls [this phenotype] and proliferation in normal granulopoiesis in a stage-specific manner. Loss of C/EBPalpha function in myeloid cells in vitro and in vivo leads to a block to myeloid [this phenotype] similar to that which is observed in malignant cells from patients with acute myeloid leukemia. The finding of C/EBPalpha alterations in subgroups of acute myeloid leukemia patients suggests a direct link between critically decreased C/EBPalpha function and the development of the disorder.

CEBPB (CCAAT/enhancer-binding protein beta) up-regulates [this phenotype] (indirect).
  Evidence (PMID 16319681): The transcription factor C/EBPalpha controls [this phenotype] and proliferation in normal granulopoiesis in a stage-specific manner. Loss of C/EBPalpha function in myeloid cells in vitro and in vivo leads to a block to myeloid [this phenotype] similar to that which is observed in malignant cells from patients with acute myeloid leukemia. The finding of C/EBPalpha alterations in subgroups of acute myeloid leukemia patients suggests a direct link between critically decreased C/EBPalpha function and the development of the disorder.

Core Binding Factor complex (complex: RUNX1, CBFB) up-regulates [this phenotype] (indirect).
  Evidence (PMID 19813271; Mus musculus): The core binding factor (CBF), consisting of a Runx protein and the CBFβ protein, is a transcription factor complex that is essential for emergence of the hematopoietic stem cell (HSC) from an endothelial cell stage. The hematopoietic defects observed in either Runx1 or CBFβ knockout mice underscore the necessity of this complex for definitive hematopoiesis.

DNMT3A (DNA (cytosine-5)-methyltransferase 3A) up-regulates [this phenotype] (indirect).
  Evidence (PMID 27639498; Homo sapiens): The DNA methyltransferase 3 genes (DNMT3A and DNMT3B) encode methyltransferases that catalyze the addition of a methyl group to the cytosine residue of CpG dinucleotide; therefore they play an essential role in DNA methylation and gene silencing regulatory processes. DNMT3A function is involved in hematopoietic stem cells (HSCs) renewal and myeloid [this phenotype].

EP300 (Histone acetyltransferase p300) up-regulates [this phenotype] (indirect).
  Evidence (PMID 20660310; Homo sapiens): Switch to beta-catenin/p300-mediated gene expression is an essential first step in initiating normal cellular [this phenotype]

ERK1/2 (protein family: MAPK3, MAPK1) up-regulates [this phenotype] (indirect).
  Evidence (PMID 19819937; Homo sapiens): In addition to the JAK2–STAT5 pathway, the Ras GTPase–extracellular signal-regulated kinase (Ras–ERK) pathway has also been implicated in signaling of IL-5 and is important for IL-5-dependent cell survival, proliferation and [this phenotype] of eosinophils.

ETV2 (ETS translocation variant 2) up-regulates [this phenotype] (indirect).
  Evidence (PMID 24583263; Mus musculus, embryonic stem cell): Using the embryoid body [this phenotype] system, we demonstrate that co-expression of Gata2 augments the activity of Etv2 in promoting endothelial and hematopoietic lineage [this phenotype].

ETV6 (Transcription factor ETV6) up-regulates [this phenotype] (indirect).
  Evidence (PMID 15958056; Homo sapiens, UT-7 cell, B-lymphoblastoid cell line): We thus conclude that TEL is also an accelerator for erythroid [this phenotype] upon cytokine stimulation in human hematopoietic cells. We demonstrated in the present study that TEL accelerates erythroid [this phenotype] induced by a physiological cytokine EPO in human leukemia cell line UT-7/GM.

GATA4 (Transcription factor GATA-4) up-regulates [this phenotype] (indirect).
  Evidence (PMID 32376282; Homo sapiens, embryonic stem cell): HYDIN promotes expression of Gata4 in cardiomyocyte [this phenotype]. HYDIN functions as a positive regulator of human cardiomyocyte [this phenotype] and promotes expression of cardiac contractile genes in hESC cells. This is mediated through GATA4, a critical transcription factor in heart development. Cardiac-specific Hydin knockdown in vivo leads to Gata4 downregulation and enhanced atrial septal defect (ASD) risk in mice. GATA4 is a fundamental TF in embryonic heart development and cardiac [this phenotype], and reduction in GATA4 function results in a diverse range of CHDs

ITGAM (Integrin alpha-M) up-regulates [this phenotype] (indirect).
  Evidence (PMID 12393465; Homo sapiens): CD11b, another marker for [this phenotype], was also less expressed in patients with t(8;21) in comparison to patients without t(8;21)

LEF1 (Lymphoid enhancer-binding factor 1) up-regulates [this phenotype] (indirect).
  Evidence (PMID 17081971; Homo sapiens): The interaction of beta-catenin with the N terminus of tcf/lef transiently converts it into an activator, translating the Wnt signal into the transient transcription of Tcf target genes. The Wnt pathway has distinct transcriptional outputs, which are determined by the identity of the responding cell, and range from cell proliferation and survival to the terminal [this phenotype] of postmitotic cells.

MLLT11 (Protein AF1q) up-regulates [this phenotype] (indirect).
  Evidence (PMID 21715312; Mus musculus, OP-9 cell): Our results indicate that AF1q cooperates with the Notch signaling pathway to foster the emergence of BM prothymocytes and drive subsequent intrathymic specification toward the T-cell lineage.

MYCL (Protein L-Myc) up-regulates [this phenotype] (indirect).
  Evidence (PMID 7882978; Mus musculus, lens fiber): These observations indicate that continued late-stage expression of L-myc affected [this phenotype] processes directly, rather than indirectly through deregulated growth control, whereas constitutive c-myc expression inhibited proliferative arrest, but did not appear to disturb [this phenotype].

MYOD1 (Myoblast determination protein 1) up-regulates [this phenotype] (indirect).
  Evidence (PMID 16275751; Homo sapiens, skeletal muscle): Together, these results support the notion that Myf5 functions toward myoblast proliferation, whereas MyoD prepares myoblasts for efficient [this phenotype].

NFATC1 (Nuclear factor of activated T-cells, cytoplasmic 1) up-regulates [this phenotype] (indirect).
  Evidence (PMID 11163226; Homo sapiens, B-lymphocyte): In this study, the roles of NFATc1 and NFATc2 in T and B cells were examined. These results further characterize NFAT as a transcription factor family that plays a critical role in the regulation of lymphocyte effector [this phenotype].

NFATC2 (Nuclear factor of activated T-cells, cytoplasmic 2) up-regulates [this phenotype] (indirect).
  Evidence (PMID 11163226; Homo sapiens, B-lymphocyte): In this study, the roles of NFATc1 and NFATc2 in T and B cells were examined. These results further characterize NFAT as a transcription factor family that plays a critical role in the regulation of lymphocyte effector [this phenotype].

NOTCH1 (Neurogenic locus notch homolog protein 1) up-regulates [this phenotype] (indirect).
  Evidence (PMID 18342499; Homo sapiens): Genetic ablation or activation of the pathway reveals that Notch signalling promotes [this phenotype] of the hair follicle, sebaceous gland and interfollicular epidermal lineages

RUNX1 (Runt-related transcription factor 1) up-regulates [this phenotype] (indirect).
  Evidence (PMID 19334039; Homo sapiens): AML1/RUNX1 mutants play a central role in the pathogenesis of MDS/AML. Both AML1 mutants are initiating factors for MDS-genesis by inhibiting [this phenotype] of hematopoietic stem cells, and Ni-type mutant requires acquisition of proliferation ability.

S100A9 (Protein S100-A9) up-regulates [this phenotype] (indirect).
  Evidence (PMID 28137827; Homo sapiens, acute myeloid leukemia cell): S100A9 induces [this phenotype] of acute myeloid leukemia cells through TLR4.

SF3B1 (Splicing factor 3B subunit 1) up-regulates [this phenotype] (indirect).
  Evidence (PMID 25428262; Homo sapiens, K-562 cell, HEL cell): Taken together, these data show that SF3B1 knockdown results in inhibition of cell growth, induction of cell cycle arrest and impairment of erythroid [this phenotype] in myeloid cell lines.[…]SF3B1 knockdown compared with the scramble control, suggesting that normal SF3B1 function is required for erythroid [this phenotype].

SMAD1 (SMAD family member 1) up-regulates [this phenotype] (indirect).
  Evidence (PMID 23993924; Mus musculus, ovarian serous carcinoma cell): Engagement of BMP4-mediated signaling in adult mouse ovary-derived OSCs cultured in vitro drives [this phenotype] of these cells into IVD oocytes through Smad1/5/8 activation and transcriptional up-regulation of key meiosis-initiating genes.

SMAD5 (SMAD family member 5) up-regulates [this phenotype] (indirect).
  Evidence (PMID 23993924; Mus musculus, ovarian serous carcinoma cell): Engagement of BMP4-mediated signaling in adult mouse ovary-derived OSCs cultured in vitro drives [this phenotype] of these cells into IVD oocytes through Smad1/5/8 activation and transcriptional up-regulation of key meiosis-initiating genes.

SPI1 (Transcription factor PU.1) up-regulates [this phenotype] (indirect).
  Evidence (PMID 20861919; Homo sapiens): In the myeloid compartment, Gfi1 is part of a regulatory network that determines lineage fate decision between granulocyte and monocyte/macrophage development. In this compartment, Gfi1 antagonizes the function of the transcription factor Pu.1. Pu.1 promotes monocytic [this phenotype], whereas Gfi1 enhances granulocytic [this phenotype].
  Evidence (PMID 12130514; Mus musculus, myeloid progenitor cell): The transcription factor PU.1 is required for normal blood cell development. PU.1 regulates the expression of a number of crucial myeloid genes, such as the macrophage colony-stimulating factor (M-CSF) receptor, the granulocyte colony-stimulating factor (G-CSF) receptor, and the granulocyte-macrophage colony-stimulating factor (GM-CSF) receptor. Myeloid cells derived from PU.1(-/-) mice are blocked at the earliest stage of myeloid [this phenotype], similar to the blast cells that are the hallmark of human acute myeloid leukemia (AML). These facts led us to hypothesize that molecular abnormalities involving the PU.1 gene could contribute to the development of AML.

TLR4 (Toll-like receptor 4) up-regulates [this phenotype] (indirect).
  Evidence (PMID 28137827; Homo sapiens, acute myeloid leukemia cell): S100A9 induces [this phenotype] of acute myeloid leukemia cells through TLR4.

hsa-mir-223 (microRNA) up-regulates [this phenotype].
  Evidence (PMID 24708856; Homo sapiens): We found overexpression of miR-155 led to increase in cJUN, FOS and TRIB2, and decrease in MEIS1, GFI1, cMYC and JARID2.

BCOR (BCL-6 corepressor) down-regulates [this phenotype] (indirect).
  Evidence (PMID 26847029; Mus musculus, bone marrow cell): Our results strongly suggest that BCOR plays an indispensable role in hematopoiesis by inhibiting myeloid cell proliferation and [this phenotype] and offer a mechanistic explanation for how BCOR regulates gene expression such as Hox genes.

CARM1 (Histone-arginine methyltransferase CARM1) down-regulates [this phenotype] (indirect).
  Evidence (PMID 24332853; Homo sapiens, hematopoietic stem cell): PRMT4 blocks myeloid [this phenotype] of human hematopoietic stem/progenitor cells While PRMT4 promotes [this phenotype] in several biological systems including T cell, adipocyte and muscle development, it blocks [this phenotype] in the hematopoietic system, allowing HSPCs to maintain stemness.

CBFbeta-MYH11 (fusion protein) down-regulates [this phenotype] (indirect).
  Evidence (PMID 29958106; Homo sapiens): In adult hematopoiesis, allelic CBFβ-SMMHC expression alters hematopoietic stem cell (HSC) [this phenotype], with clonal expansion of the short-term HSCs and pre-leukemic myeloid progenitor cells

DPF2 (Zinc finger protein ubi-d4) down-regulates [this phenotype] (indirect).
  Evidence (PMID 24332853; Homo sapiens, hematopoietic stem cell): Here, DPF2 appears to be another important regulator of myeloid [this phenotype] that can cooperate with PRMT4 to maintain the "stemness" of HSPCs.

HOXA9 (Homeobox protein Hox-A9) down-regulates [this phenotype] (indirect).
  Evidence (PMID 14701735; Homo sapiens, hematopoietic stem cell): Here we demonstrate that MLL-ENL immortalizes cells mainly through inducing a reversible block on myeloid [this phenotype] that is dependent on upregulation of Hoxa9 and Meis1 and that enforced expression of these two genes is sufficient to substitute for MLL-ENL function.

MEIS1 (Homeobox protein Meis1) down-regulates [this phenotype] (indirect).
  Evidence (PMID 14701735; Homo sapiens, hematopoietic stem cell): Here we demonstrate that MLL-ENL immortalizes cells mainly through inducing a reversible block on myeloid [this phenotype] that is dependent on upregulation of Hoxa9 and Meis1 and that enforced expression of these two genes is sufficient to substitute for MLL-ENL function.

MN1 (Transcriptional activator MN1) down-regulates [this phenotype] (indirect).
  Evidence (PMID 17494859; Mus musculus): MN1 is a unique oncogene in hematopoiesis that both promotes proliferation/self-renewal and blocks [this phenotype], and may become useful as a predictive marker in AML treatment.

PAX7 (Paired box protein Pax-7) down-regulates [this phenotype] (indirect).
  Evidence (PMID 15501225; skeletal muscle): We found that ectopic expression of Pax-7 prevented myogenic [this phenotype] and the induction of myogenin protein.

PML-RARalpha (fusion protein) down-regulates [this phenotype] (indirect).
  Evidence (PMID 20966922; Homo sapiens): APL cells closely resemble normal promyelocytes, a specific stage of the granulocytic [this phenotype] pathway, suggesting that PML–RARα blocks the normal myeloid [this phenotype] programme.
  Evidence (PMID 8394219; Homo sapiens, U-937 cell): We expressed the PML-RARa protein in U937 myeloid precursor cells and showed that they lost the capacity to differentiate under the action of different stimuli (vitamin Ds and transforming growth factor pl), acquired enhanced sensitivity to retinoic acid, and exhibited a higher growth rate consequent to diminished apoptotic cell death.

Polycomb repressive complex 2 (complex: EED, RBBP4, SUZ12, EZH2, AEBP2) down-regulates [this phenotype] (indirect).
  Evidence (PMID 21248841; Homo sapiens): The importance of polycomb function for stem cells is best illustrated by various PcG-knockout mice. Deletion of any of the PRC2 members results in embryonic lethality. In vitro studies with ES cells demonstrated that cells lacking EED or Suz12 could not maintain their pluripotency and were prone to [this phenotype].

S100A9 (Protein S100-A9) down-regulates [this phenotype] (indirect).
  Evidence (PMID 18809714; Mus musculus, myeloid progenitor cell): We report here that up-regulation of S100A9 in myeloid precursors in cancer inhibits DC and macrophage [this phenotype] and induces accumulation of MDSCs. This may represent a universal molecular mechanism of tumor-induced abnormalities in myeloid cells in cancer, directly linking inflammation and immune suppression.

SOX4 (Transcription factor SOX-4) down-regulates [this phenotype] (indirect).
  Evidence (PMID 24183681; Homo sapiens, leukemia cell): Collectively, our experiments identified the oncogene Sox4 as a factor mediating increased serial-replating ability and blocked [this phenotype] of Cebpa-deficient progenitors.

Regulated entity: Differentiation
Identifier: SIGNOR-PH37